# C4a-C8x:O4a+*-*+C8y:C2c-C8y; C6a-C8y:O6a+*-*+C8x:C2c+O6a-C8y+O1a
KEGG reaction class RC00643 (atom-type changes at the reaction centre, the different atoms and the matched atoms)

Substrate-product pairs:
* 2-Amino-5-chlorophenol / 2-Amino-5-chloromuconate 6-semialdehyde
* 4-Methylcatechol / 2-Hydroxy-5-methyl-cis,cis-muconic semialdehyde
* 2,4,5-Trihydroxytoluene / cis,cis-2,4-Dihydroxy-5-methyl-6-oxo-2,4-hexadienoate
* 3,4-Dihydroxy-L-phenylalanine / 5-(L-Alanin-3-yl)-2-hydroxy-cis,cis-muconate 6-semialdehyde
* 4-Chlorocatechol / 5-Chloro-2-hydroxymuconic semialdehyde
* 3,4-Dihydroxyphenylacetate / 2-Hydroxy-5-carboxymethylmuconate semialdehyde

Reactions:
* 2-Amino-5-chlorophenol + Oxygen <=> 2-Amino-5-chloromuconate 6-semialdehyde (R10521)
* 4-Methylcatechol + Oxygen <=> 2-Hydroxy-5-methyl-cis,cis-muconic semialdehyde (R05295)
* 2,4,5-Trihydroxytoluene + Oxygen <=> cis,cis-2,4-Dihydroxy-5-methyl-6-oxo-2,4-hexadienoate (R09237)
* 3,4-Dihydroxy-L-phenylalanine + Oxygen <=> 5-(L-Alanin-3-yl)-2-hydroxy-cis,cis-muconate 6-semialdehyde (R02076)
* 4-Chlorocatechol + Oxygen <=> 5-Chloro-2-hydroxymuconic semialdehyde (R05406)
* 3,4-Dihydroxyphenylacetate + Oxygen <=> 2-Hydroxy-5-carboxymethylmuconate semialdehyde (R03303)

Pathways:
* Tyrosine metabolism (rn00350)
* Chlorocyclohexane and chlorobenzene degradation (rn00361)
* Xylene degradation (rn00622)
* Nitrotoluene degradation (rn00633)
* Metabolic pathways (rn01100)
* Microbial metabolism in diverse environments (rn01120)
* Degradation of aromatic compounds (rn01220)

Orthologs:
* catechol 2,3-dioxygenase [EC:1.13.11.2] (K00446)
* 3,4-dihydroxyphenylacetate 2,3-dioxygenase [EC:1.13.11.15] (K00455)
* catechol 2,3-dioxygenase [EC:1.13.11.2] (K07104)
